Target: FAM114A1
Organism: Homo sapiens
Identifier: Q8IWE2
Protein name: Protein NOXP20

Regulation collected from pathway and interaction resources:
1. AR (Androgen receptor) regulates transcription of FAM114A1 [HTRIdb; PMID 20610535]
2. FOXP3 (Forkhead box protein P3) regulates transcription of FAM114A1 [HTRIdb; PMID 20554955]
3. Binding partners, no direction known: RAB2A [HuRI, IntAct; PMID 25416956, 31515488, 32296183]; RAB2B [HINT, HuRI, IntAct; PMID 33961781, 25416956, 32296183]; SPG21 [HuRI, IntAct; PMID 25416956, 31515488, 32296183]

Intercellular roles and location: intracellular